The molecular mechanism of AA action upon cardiac hypertrophy-associated fibrosis
Arjunolic acid, a peroxisome proliferator-activated receptor α agonist, regresses cardiac fibrosis by inhibiting non-canonical TGF-β signaling. Trisha Bansal, et al. J Biol Chem. 2017 Oct 6;292(40):16440-16462. PMC5633106, F9

Schematic representation of the molecular mechanism of AA action upon cardiac hypertrophy-associated fibrosis. A, during cardiac hypertrophy TGF-β signaling pathway action is promoted leading to excess collagen synthesis with down-regulated PPARα expression. Treatment with AA in hypertrophy samples increases PPARα expression in an autoregulatory loop leading to increased binding of PPARα to TAK1 thereby ameliorating TAK1-driven non-canonical TGF-β axes with subsequent regression of collagen synthesis. B, schematic representation of different PPARα domains interacting with TAK1 and the role of PPARα-TAK1 interaction in prevention of phosphorylation-dependent activation of TAK1 for subsequent regression of collagen synthesis in AngII-treated adult cardiac fibroblasts.
